Brown et al 2008 Purkinje 3D - 12 PF Stimuli (Virtual Cell model, repository virtualcell/vcdb)

cloned from 'Brown et al 2008 Purkinje 3D - 12 PF Stimuli' owned by user Sensation
3D models (1 physiological biomodel with different applications determined by respective 3D geometries and parameters) for PIP2 concentration changes with permutations of stimulated synthesis, lateral diffusion, and local sequestration of PIP2 with 12 PF stimuli in the constructed and experimentally derived 3D geometries. Brown et al 2008 Biophysical Journal

Compartments: Extraclellular; Cytosol; ER; ERM; PM

Species
- stimulus: symbol stim_PM; in PM; initial ((x > 13.25) && (x < 14.6) && (y < 1.18) && (z > 2.6) && (z < 3.9))
- Phosphatidylinositolbisphosphate: symbol PIP2_PM; in PM; initial 4000
- Phosphatidylinositol 4-phosphate: symbol PIP_PM; in PM; initial 2857
- Diacylglycerol: symbol DAG_PM; in PM; initial 2000
- Phospholipase C: symbol PLC_PM; in PM; initial 100
- Phosphatidylinositol: symbol PI_PM; in PM; initial 142857
- 1-Phosphatidylinositol-4,5-bisphosphate phosphodiesterase: symbol PLC_act_PM; in PM; initial 0
- Inositol-1,4,5-trisphosphate: symbol IP3_Cyt; in Cytosol; initial 0.16
- PIP2Sink_PM [PM]: initial 2997
- PIP2_bound_PM [PM]: initial 36003

Reactions
1. PLCact: Phospholipase C <=> 1-Phosphatidylinositol-4,5-bisphosphate phosphodiesterase
   modifier: stimulus
   rate = ((KfPLCact * PLC_PM * stim_PM * signal) - (krPLCact * PLC_act_PM))
   with KfPLCact = 1000 um2.molecules-1.s-1, krPLCact = 10 s-1, signal = ((t > tau0) * exp( - ((t - tau0) / stimdecay))) 1, stimdecay = 6 s, tau0 = 0.05 s
   in PM
2. IP3deg: Inositol-1,4,5-trisphosphate => (nothing)
   rate = (kIP3deg * (IP3_Cyt - IP3_basal))
   with IP3_basal = 0.16 uM, kIP3deg = 0.16 s-1
   in Cytosol
3. PIP2Syn: Phosphatidylinositol 4-phosphate <=> Phosphatidylinositolbisphosphate
   modifier: stimulus
   rate = (stim_PM * (Rate_PIP2Synbasal + Rate_PIP2SynStim) * PIP_PM)
   with Rate_PIP2Synbasal = (0.581 * (PIP2_PM < PIP2_basal) * kBasalSynPIP2 * ( - 1.0 + exp(((PIP2_basal - PIP2_PM) / PIP2_basal)))) s-1, Rate_PIP2SynStim = (kStimSynPIP2 * exp( - ((t - tauPIP2syn) / PIP2syndecay)) * (t > tauPIP2syn)) s-1, kStimSynPIP2 = 0.01 s-1, tauPIP2syn = 0.05 s, PIP2syndecay = 10 s, PIP2_basal = 1072 molecules.um-2, kBasalSynPIP2 = 0.045 s-1
   in PM
4. PIP2_hyd: Phosphatidylinositolbisphosphate <=> Diacylglycerol + Inositol-1,4,5-trisphosphate
   modifier: 1-Phosphatidylinositol-4,5-bisphosphate phosphodiesterase (raises the rate)
   rate = (k_PIP2hyd * PIP2_PM * PLC_act_PM)
   with k_PIP2hyd = 1.188 um2.molecules-1.s-1
   in PM
5. PIPSyn: Phosphatidylinositol <=> Phosphatidylinositol 4-phosphate
   modifier: stimulus
   rate = (stim_PM * (Ratebasal_PIPsyn + Ratestim_PIPsyn) * PI_PM)
   with Ratestim_PIPsyn = (kStimSynPIP * exp( - ((t - tauPIPsyn) / PIPsyndecay)) * (t > tauPIPsyn)) s-1, Ratebasal_PIPsyn = (0.581 * (PIP_PM < PIP_basal) * kBasalSynPIP * ( - 1.0 + exp(((PIP_basal - PIP_PM) / PIP_basal)))) s-1, kBasalSynPIP = 0.0015 s-1, PIP_basal = 2857 molecules.um-2, tauPIPsyn = 0.05 s, PIPsyndecay = 10 s, kStimSynPIP = 0.01 s-1
   in PM
6. PIP2Binding: Phosphatidylinositolbisphosphate + PIP2Sink_PM [PM] <=> PIP2_bound_PM [PM]
   rate = (((Kf * PIP2_PM) * PIP2Sink_PM) - (Kr * PIP2_bound_PM))
   with Kf = 0.003 um2.s-1.molecules-1, Kr = 1 s-1
   in PM
7. PIP2_hyd1: PIP2_bound_PM [PM] <=> Diacylglycerol + Inositol-1,4,5-trisphosphate + PIP2Sink_PM [PM]
   modifier: 1-Phosphatidylinositol-4,5-bisphosphate phosphodiesterase (raises the rate)
   rate = (k_PIP2hyd * PIP2_bound_PM * PLC_act_PM)
   with k_PIP2hyd = 1.188 um2.molecules-1.s-1
   in PM